A KEGG ortholog group

Functional classification:
KEGG Orthology (KO) > Brite Hierarchies > Protein families: metabolism > Protein kinases
Protein kinases > Serine/threonine kinases: Other > Other

This ortholog is protein kinase MCK1.
KEGG ortholog K22009
Symbol: MCK1

Genes in model organisms:
Saccharomyces cerevisiae (budding yeast): MCK1

Cross-references:
COG: COG0515

References:
Lim MY et al. Yeast MCK1 protein kinase autophosphorylates at tyrosine and serine but phosphorylates exogenous substrates at serine and threonine. J Biol Chem 268:21155-64 (1993) PMID:8407952
Quan Z et al. The Yeast GSK-3 Homologue Mck1 Is a Key Controller of Quiescence Entry and Chronological Lifespan. PLoS Genet 11:e1005282 (2015) PMID:26103122
